mannosylglucosylglycerate biosynthesis I

Source: MetaCyc pathway diagram

Processes:
1. 3-phospho-D-glycerate + UDP-α-D-glucose => 2-O-(α-D-glucopyranosyl)-3-phospho-D-glycerate + H+ + UDP
   catalysed by: GpgS
2. GDP-α-D-mannose + 2-O-(α-D-glucopyranosyl)-3-phospho-D-glycerate => GDP + H+ + 2-[2-O-(α-D-mannopyranosyl)-(1→2)-α-D-glucopyranosyl]-3-phospho-D-glycerate
   catalysed by: MggA
3. 2-[2-O-(α-D-mannopyranosyl)-(1→2)-α-D-glucopyranosyl]-3-phospho-D-glycerate + H2O => 2-[2-O-(α-D-mannopyranosyl)-(1→2)-α-D-glucopyranosyl]-D-glycerate + phosphate
   catalysed by: MggB

Identifier: PWY-6686
